Events in order:
1. Molecular initiating event: Covalent Binding, Protein [molecular level]
2. Key event: Increased, secretion of proinflammatory mediators [cellular level]
3. Key event: Activation, Dendritic Cells [cellular level]
4. Key event: Activation/Proliferation, T-cells [organ level]
5. Adverse outcome: Increase, Allergic Respiratory Hypersensitivity Response [organ level]

Causal links:
- Covalent Binding, Protein -> Increased, secretion of proinflammatory mediators (adjacent, evidence high)
- Covalent Binding, Protein -> Activation, Dendritic Cells (adjacent, evidence high)
- Increased, secretion of proinflammatory mediators -> Activation, Dendritic Cells (adjacent, evidence low, quantitative understanding low)
- Activation, Dendritic Cells -> Activation/Proliferation, T-cells (adjacent, evidence high)
- Activation/Proliferation, T-cells -> Increase, Allergic Respiratory Hypersensitivity Response (adjacent, evidence high)
- Covalent Binding, Protein -> Increase, Allergic Respiratory Hypersensitivity Response (non-adjacent, evidence high, quantitative understanding low)

Prototypical stressors: Toluene diisocyanate (CAS 26471-62-5)

Taxa (evidence): human (high), mouse (high)
Life stages: All life stages
Sex: Unspecific

Name: Covalent Binding, Protein, leading to Increase, Allergic Respiratory Hypersensitivity Response
Adverse outcome pathway 39, AOP-Wiki. Short name: Covalent binding to proteins leads to Respiratory Sensitisation/Sensitization/Allergy
OECD status: Under Development

Abstract:
The assessment of xenobiotics for potential to induce an allergenic response in the respiratory tract is of great regulatory and industrial interest. Ongoing work in this area has hypothesized some differences between the dermal and respiratory sensitisation pathways; however in some cases a lack of strong empirical evidence on a variety of chemistries to test these hypothesis. This AOP represents the currently available data with the aim of identifying knowledge gaps which may be filled with directed research. (Sullivan, et al., 2017)
Sensitization of the respiratory tract is an important occupational health challenge. Here we build on a previously published skin sensitization AOP (AOP 40), relying on literature evidence linked to low-molecular-weight organic chemicals and excluding other known respiratory sensitizers acting via different molecular initiating events. The established key events (KEs) are as follows: (1) covalent binding of chemicals to proteins, (2) activation of cellular danger signals (inflammatory cytokines and chemokines and cytoprotective gene pathways), (3) dendritic cell activation and migration, (4) activation, proliferation, and polarization of T cells, and (5) sensitization of the respiratory tract. There is some evidence that respiratory sensitizers bind preferentially to lysine moieties, whereas skin sensitizers bind to both cysteine and lysine, however this observation may be biased by the limited number of chemicals investigated. Furthermore, exposure to respiratory sensitizers seems to result in cell behavior for KEs 2 and 3, as well as the effector T cell response, in general skewing toward cytokine secretions predominantly associated with T helper 2 (Th2) response.

Background:
Sensitization of the respiratory tract by chemicals is the first stage in the development of chemical respiratory allergy, an immune-mediated hypersensitivity reaction to an exogenous low-molecular-weight chemical, which can result in asthma and rhinitis on repeated exposure and is an important occupational health problem. (Mapp et al., 2005) Due to the severity and irreversibility of the adverse effect, identifying chemical respiratory allergens is of considerable regulatory, industrial, and socioeconomic importance. (Boverhof et al., 2008) Efforts to outline a framework for assessment of potential respiratory-sensitizing chemicals are underway. (North et al., 2016) Currently, however, there are no standardized, validated, and regulatory-accepted models for detecting these chemicals or discriminating them from skin sensitizers, potentially due to remaining gaps within the literature as to the exact mechanistic steps leading to respiratory allergy. (Kimber et al., 2011)
Another important issue in the development of predictive test methods is the route of exposure in the sensitization phase. Inhalation exposure is perhaps the most common exposure route of concern for many substances, but there is evidence that sensitization of the respiratory tract can be induced via skin exposure as well. (Tarlo and Malo, 2006, Heederik et al., 2012, Redlich and Herrick, 2008, Kimber and Dearman, 2002) This knowledge has implications for both the mechanistic understanding of the pathway and the potential test methods that may be used to detect respiratory sensitizers. Therefore, this AOP will include information from models using skin and lung exposure (in vivo) and with dermal and respiratory cells and tissues (in vitro/ex vivo).
The outlines of this pathway follow the already-published skin sensitization AOP 40. However, the divergent AOs of the two pathways reflect differences in the effector response (T helper 1 [Th1] vs. T helper 2 [Th2]) and other mechanistic details of at least some KEs;(Kimber et al., 2014) these differences are the focus of this effort. Therefore, the primary evidence relied on to build this AOP must relate directly to known low-molecular-weight organic chemicals to the exclusion of chemicals that act via other mechanisms and therefore require a separate AOP, for example, chloroplatinates.
In brief, the AOP can be summarized as beginning with covalent protein binding, potentially preferentially to lysine nucleophiles in the lung or skin after respiratory or dermal exposure to a low-molecular-weight organic chemical. This protein binding causes the activation of stress response pathways and cellular danger signals, including oxidative stress, cytokines, and chemokines released by epithelial and other cells, leading to dendritic cell (DC) maturation and migration to the draining lymph nodes (DLN). Haptens can also contribute to DC activation directly. Th2-skewed DCs in the DLN signal activation and maturation of T cells, which characterize the sensitization phase, resulting in chemical respiratory allergy. Consistent with regulatory practice, sensitization is considered the AO. (Vandebriel et al., 2011)

Evidence for chemical initiation (Covalent Binding, Protein):
The in chemico, in vitro, and in vivo experimental evidence is logical and consistent with the mechanistic plausibility proposed by covalent reactions based on the protein binding theory ([1];[19];[20]). In selected cases, (e.g. 1-chloro-2,4-dinitrobenzene) where the same compound has been examined in a variety of assays (see Annex 1 of[21]), the coherence and consistency of the experimental data is excellent. Alternative mechanism that logically present themselves and the extent to which they may distract from the postulated AOP. It should be noted that alternative mechanisms of action, if supported, require a separate AOP. While covalent reactions with thiol groups and to lesser extent amino groups, are clearly supported by the proposed AOP, reactions targeting other nucleophiles may or may not be supported by the proposed AOP. Limited data on chemical reactivity shows that two competing reactions are possible, the faster reaction dominates. However, this has yet to be proven in vitro or in vivo.
Earlier work on the molecular basis of skin sensitisation was reviewed by Lepoittevin et al. (1998)[22], since then our knowledge of skin sensitisation has continued to expand. Recent reviews (see[3];[9];[20];[22];[23];[24];[25]) repeatedly stress the same key steps leading to sensitisation. These events include hapten formation (i.e., the ability of a chemical to react with skin proteins).
The binding behavior of diisocyanates in particular has been well studied. Wisnewski et al.29,30 demonstrate that hexamethylene diisocyanate (HDI) and 4,4’-diphenylmethane diisocyanate (MDI) react with glutathione (GSH) across an in vitro physiologically relevant vapor/liquid-phase barrier to form conjugates, which may ‘‘shuttle,’’ via a carbamoylating reaction, the chemical to bind with serum albumin. Diisocyanates (MDI) react with GSH across an in vitro physiologically relevant vapor/liquid-phase barrier to form conjugates, which may ‘‘shuttle,’’ via a carbamoylating reaction, the chemical to bind with serum albumin.
In contrast to skin sensitization where cysteine and lysine are both key nucleophiles, experimental work has suggested that some respiratory sensitizers appear to preferentially bind to lysine; (Hettick et al., 2012, Lalko et al., 2012, Holsapple et al., 2006, Hopkins et al., 2005) however, an in chemico analysis of a larger set of respiratory sensitizers indicates lack of a simple division between the reactivity preferences of the two types of sensitizers, showing that certain classes displayed a lysine preference, for example, anhydrides, whereas others, such as diisocyanates, do not. (Dik et al., 2016)
While respiratory sensitizers and skin sensitizers can both bind to cellular and serum proteins in separate cultures, a study comparing the binding profiles of both classes in co-culture systems found that skin sensitizers preferentially bind cellular proteins, while respiratory sensitizers preferentially bind serum proteins. (Hopkins et al., 2005)

Regulatory relevance (Increase, Allergic Respiratory Hypersensitivity Response):
This adverse outcome is of high regulatory interest and relevance, though no test guideline is available. Regulatory agencies and industrial producers are interested in preventing the first step--induction of immune response. Importantly, induction of respiratory sensitisation can be obtained via skin exposure, which is consequential for potential exposure restrictions.

Overall assessment:
1. Concordance of dose-response relationships
There is fairly sparse evidence wth more than a few respiratory sensitizers that can offer confidence in dose-response concordance. In BALB/c mice, toluene diisocyanate (TDI) applied to the skin led to TDI-haptenated protein (TDI-hp) (skin keratins and albumin) localization in the stratum corneum, hair follicles, and sebaceous glands within 3 hours, with intensity of staining following a dose–response relationship. (Nayak et al., 2014) provides a detailed dose–response analysis of TDI-induced protein binding, colocalization of immune messenger cells, and migration to Delphian lymph nodes.
2. Temporal concordance among the key events and adverse effect;
(Nayak et al., 2014) also provides a detailed temporal analysis of TDI-induced protein binding, colocalization of immune messenger cells, and migration to Delphian lymph nodes.
3. Strength, consistency, and specificity of association of adverse effect and initiating event
There are clear connections from chemicals with certain reactivity and binding profiles to cellular- and individual-level downstream Th2-related effects leading to respiratory sensitization. Though the number of chemicals studied is quite low, consistent patterns are identified. A better understanding of how differences in haptenation by these chemicals contribute to distinct cellular and immune-system-level responses, and how early DC gene changes contribute (or not) to the expression of maturation markers, will help to increase the specificity of the available test methods.
4. Biological plausibility, coherence, and consistency of the experimental evidence
Each of the hypothesized KERs is supported by evidence from studies with at least one, and sometimes a few, known respiratory sensitizers. The events fit with what is known in general for sensitization, and the basic KEs outlined here are consistent with established biological knowledge. However, further research is needed to understand, for a larger number of chemicals, the steps leading to a skewing of the effector response toward Th2 and sensitization of the respiratory tract; therefore, the WoE is considered to be ‘‘moderate.’’
5. Alternative mechanisms
Currently, there are about 80 chemicals identified as respiratory allergens. Exposure occurs primarily in occupational settings. AOs are asthma and rhinitis. The biological mechanisms are often Th2 mediated leading to the production of IgE and eosinophilic inflammation. However, this may not always be the case. For example, human studies reveal PPD to be a respiratory sensitizer, (Helaskoski et al., 2014) but it does not cause a Th2 cytokine response in mice. (Rothe et al., 2011) Specific IgE is induced in some subjects, but not in others, particularly for diisocyanate sensitization. Thus, it is unclear whether IgE is mandatory or not.
Notably, it has to be mentioned that for protein-induced respiratory allergy, the clinical understanding of the disease has been changing dramatically during the last years. For many years, asthma has been considered as a single disease with a defined phenotype. It was assumed that the biology of sensitization is based on Th2-mediated IgE production, migration of mast cells, and subsequent eosinophilic infiltration. Nevertheless, clinical studies of cohort revealed that only about 50% of all patients show a Th2-driven eosinophilic inflammation of the airways. It also covers Th17-driven neutrophilic airway inflammation—an asthmatic phenotype that also can be observed with chemical allergens.
Nowadays, asthma is considered as an umbrella disease with multiple heterogeneous phenotypes, depending on the underlying immunology, pathology, symptoms, and the time of elicitation during lifetime. Furthermore, the concept takes other environmental and genetic influences into consideration. The development of animal models reflecting the heterogeneity of asthma phenotypes is still ongoing and shows in particular the (i) irritant properties of the allergen, (ii) the route of exposure during sensitization and elicitation, and (iii) the dose levels of allergen define whether a Th2 or Th17 phenotype develops.
For chemical allergens, less is known about the influence of atopy, viral infections, and indoor and outdoor environmental pollutants such as cigarette smoke. Of interest is the influence of an additional coexposure to irritant if the chemical allergen is present at low dose. Genetic susceptibility is also a variable of interest. (Yucesoy et al., 2012) and (Wisnewski et al., 2008) among others, have determined factors that may affect the potential for a person’s sensitization potential to diisocyanates, including genetic variants in antioxidant defense genes and PRRs.
A number of studies have looked into the sensitization of transition metal complexes, including one which outlines the evidence for these complexes initiating sensitization not through covalent bond formation, but rather through coordination complexes. (Chipinda et al., 2011) The authors provide evidence that these coordination complexes are not stable enough to survive the antigen processing that a covalent hapten undergoes. Instead an alternative MIE is outlined in which these complexes bind to cell surface proteins like MHC, bypassing the intracellular antigen process. This initiating event fits in with the observed cross-reactivity that appears to transcend the trends one would expect based on the periodic table (for example, complexes of Cr, a group 6 metal, cross sensitizing with complexes of Co, a group 9 metal). (Templeton, 2004) It is thought that the surface protein chelates the metal complex and presents it to T-cells directly, requiring a separate AOP from chemicals acting via covalent binding to proteins.
6. Uncertainties, inconsistencies and data gaps.
A better understanding of how differences in haptenation by these chemicals contribute to distinct cellular responses, and how early DC gene changes contribute (or not) to the expression of maturation markers, will help to increase the specificity of the available test methods. A better understanding of human response and population variability is also needed, along with a better quantitative understanding of the linkages between KEs. Additional studies using human cells and tissues are recommended.
Furthermore, as noted in the evaluation section, efforts to fully understand this pathway and develop toxicological test methods and strategies are hampered by a spare data portfolio, as well as a lack of a robust set of harmonized reference chemicals clearly identified as respiratory sensitizers. Previous authors have gathered preliminary chemical sets with supporting rationale, and collating this information and building a set of harmonized reference chemicals, which can be used to optimize and characterize potential test methods or strategies, are the clear next steps. (Enoch et al., 2010, Cochrane et al., 2015, Enoch et al., 2009)

Domain of applicability:
Sensitizers which do not fit into this AOP:
There have been a number of studies into the sensitisation (and toxicity) of transition metal complexes; key amongst these is a recent study outlining the evidence for these complexes initiating sensitisation via the formation of co-ordination complexes rather than covalent bond formation. (Chipinda et al., 2011) The authors of this study present the evidence that these co-ordination complexes are not stable enough to survive the antigen processing that a covalent hapten undergoes, thus cannot sensitise via this MIE. Instead an alternative MIE is outlined in which these complexes bind to cell surface proteins like MHC, bypassing the intracellular antigen process. This MIE fits in with the observed cross-reactivity that appears to transcend the trends one would expect based on the periodic table (for example, complexes of Cr, a group 6 metal, cross sensitising with complexes of Co, a group 9 metal). (Templeton, 2004) It is thought that the surface protein chelates the metal complex and presents it to T-cells directly. Therefore, transition metals would require a separate AOP from chemicals acting via covalent binding to proteins.

Essentiality of the key events:
Support for Essentiality of KEs | Defining Question | High (Strong) | Moderate | Low (Weak)
Are downstream KEs and/or the AO prevented if an upstream KE is blocked? | Direct evidence from experimental studies illustrating essentiality for at least one of the important KEs. | Indirect evidence that sufficient modification of an expected modulating factor attenuates or augments a KE. | No or contradictory experimental evidence of the essentiality of any of the KEs.
MIE (KE1): Covalent Binding, Protein | Moderate | There is extensive evidence in the literature for haptenation being the MIE for respiratory sensitization. In general, haptenation can be divided into five types of chemistry, so-called mechanistic domains. These being acylation, aliphatic nucleophilic substitution (SN1/SN2), aromatic nucleophilic substitution (SNAr), Michael addition, and Schiff base formation. (Enoch et al., 2011, Aptula et al., 2005, Aptula and Roberts, 2006, Lalko et al., 2011, Landsteiner and Jacobs, 1935, Landsteiner and Jacobs, 1936, Hopkins et al., 2005)
KE2: Activation of Inflammatory Signaling | High | Strong evidence exists for the essential nature of cellular danger signals in respiratory sensitization. (Silva et al., 2014) found that HDI increased ROS by inhibiting superoxide dismutase (SOD1) in THP-1 cells. This inhibition may further encourage a redox environment via matrix metalloproteinase (MMP reduction). Increased ROS also led to extracellular signal-related kinase (ERK) signaling pathway phosphorylation and the transcription of cytoprotective and maturation pathways (HMOX1 and CD83). Coincubation with the antioxidant n-acetyl cysteine and SOD decreased ERK phosphorylation.
KE3: Dendritic cells activation | High | Some evidence indicates that IL-10, upregulated by TMA, may block the migration of LC for a short period of time to allow a Th2 phenotype to develop. Increased IL-4 and IL-10 were detected in the draining lymph nodes of mice after TMA exposure, and DC migration to the DLN was confirmed. Anti-IL-10 antibody ameliorated this response to TMA. (Holden et al., 2008, Cumberbatch et al. 2005)
KE4: T-cells, activation and proliferation | High | In humans, support for the Th2-skewing being associated with sensitization of the respiratory tract rather than the skin comes from studying the responses of individuals who already have an immune response skewed in one direction or the other. (Holden et al., 2008, Newell et al., 2013, Ouyang et al., 2013)

Weight of evidence:
Support for Biological Plausibility of KERs | Defining Question | High (Strong) | Moderate | Low (Weak)
Is there a mechanistic relationship between KEup and KEdown consistent with established biological knowledge? | Extensive understanding of the KER based on previous documentation and broad acceptance. | KER is plausible based on analogy to,accepted biological relationships, but scientific understanding is incomplete. | Empirical support for association between KEs, but the structural or functional relationship between them is not understood.
MIE => KE2: Covalent Binding, Protein leads to Activation of Inflammatory Signaling | High | It has been demonstrated with lung cell lines that exposure to haptenated human serum albumin increases reactive oxygen species. (Hur et al., 2009) It is well accepted and experimentally proved in lung cell lines, 3D human airway epithelial cell cultures, and human lung slices that exposure to haptens induces proinflammatory cytokine and chemokine (e.g. IL-1α, TNF-α, IL-6, IL-8, CCL2, CXCL1, CCL5, etc.) release. (Huang et al., 2013, Lauenstein et al., 2014, Verstraelen et al., 2009)
MIE => KE3: Covalent Binding, Protein leads to Dendritic Cells Activation | High | It is well-accepted and experimentally proven that dendritic cells represent the most important antigen-presenting cells in the lung. Immature DCs are distributed above and beneath the basal membrane of the lung epithelium and sample antigens by extending dendrites into the airway lumen. Immature cells mature after encountering antigen, an essential event in the activation of immune response. (Lambrecht and Hammad, 2010, Lambrecht and Hammad, 2003, Lambrecht and Hammad, 2009, Holt et al., 1994)
KE2 => KE3: Activation of Inflammatory Signaling leads to Dendritic Cells Activation | Low | DCs express receptors for, and respond to, constitutive and inflammatory chemokines and other chemoattractants, such as platelet-activating factor and formyl peptides. Much investigation has gone into assessing the specific mechanistic events involved in skin sensitizer-caused DC migration. Ex vivo studies with intact human skin, epidermal sheets, and MUTZ-3-derived Langerhans cells (LC) show that fibroblasts mediate migration of cytokine-matured LC via chemokines, including CXCL12, CXCR4, and dermis-derived CCL2 and CCL5. (Ouwehand, et al., 2011) The relevance of these studies for respiratory sensitization is not known.
KE3 => KE4: Dendritic Cells Activation leads to T-cells, activation and proliferation | High | It is well-accepted and experimentally proven that a Th2-type T cell polarization is associated with respiratory sensitization. (Hopkins et al., 2005, Huang et al., 2013)
KE4 => AO: T-cells, activation and proliferation leads to Sensitisation of the Respiratory Tract | High | It is well-demonstrated that clonal expansion of Th2 cells leads to the production of Th2 cytokines that induce Ig class-switching, with clonal expansion of B cells producing antigen-specific IgE. (Dearman et al., 2003)
Empirical Support for KERs | Defining Question | High (Strong) | Moderate | Low (Weak)
Does empirical evidence support that a change in KEup leads to an appropriate change in KEdown? Does KEup occur at lower doses, earlier time points, and higher in incidence than KEdown ? Inconsistencies? | Multiple studies showing dependent change in both events following exposure to a wide range of specific stressors. No or few critical data gaps or conflicting data.. | Demonstrated dependent change in both events following exposure to a small number of stressors. Some inconsistencies with expected pattern that can be explained by various factors. | Limited or no studies reporting dependent change in both events following exposure to a specific stressor; and/or significant inconsistencies in empirical support across taxa and species
MIE => KE2: Covalent Binding, Protein leads to Activation of Inflammatory Signaling | Moderate | Haptenated peptides generated in vitro can be quantified after 15 minutes. (Hettick, et al., 2009) Most in vitro cellular assay protocols quantify inflammatory readouts after 24 – 48 hours of exposure. TMA induced increased production of IL-10 when incubated with precision cut lung slices (PCLS) for 24 hours. (Lauenstein et al., 2014)
MIE => KE3: Covalent Binding, Protein leads to Dendritic Cells Activation | Moderate | In BALB/c mice, TDI applied to the skin led to TDI-haptenated protein (TDI-hp) (skin keratins and albumin) localization in the stratum corneum, hair follicles, and sebaceous glands within 3 hours, with intensity of staining following a dose–response relationship (Nayak et al. 2014). Subsequently, CD11b+, Langerin (CD207)-expressing DCs, and CD103+ cells migrated to regions of TDI-hp staining. These cells are involved in antigen uptake and stimulation of effector T cells.
KE2 => KE3: Activation of Inflammatory Signaling leads to Dendritic Cells Activation | Low | (Silva et al., 2014) found that HDI increased ROS by inhibiting superoxide dismutase (SOD1) in THP-1 cells. Increased ROS also led to extracellular signal-related kinase (ERK) signaling pathway phosphorylation and the transcription of cytoprotective and maturation pathways (HMOX1 and CD83).
KE3 => KE4: Dendritic Cells Activation leads to T-cells, activation and proliferation | Low | There is little known about many aspects of antigen processing, such as uptake pathway, peptide generation, and MHC peptide complex stability and density, in chemical sensitization of the respiratory tract. Differences may exist in how skin and respiratory sensitizers are processed that may provide key insight into how to distinguish such chemicals. (Hopkins et al, 2005) found increased expression of type 2 cytokines n mouse lymph node cells after topical exposure to TMA and FITC.
KE4 => AO: T-cells, activation and proliferation leads to Sensitisation of the Respiratory Tract | Low | T-cells are typically affected by protein-hapten complexes presented by dendritic cells on MHC molecules. The T-cell will be then activated to form a memory T-cell, which subsequently proliferates (Vocanson et al., 2009)

Known modulating factors:
Modulating Factor (MF) | Influence or Outcome | KER(s) involved
| |

Quantitative considerations:
Frequency of exposures to toluene diisocyanate exceeding 3 ppb in the time-weighted average (8 hrs, TWA-8) without respiratory protection were found to be associated with incidence. In this study, TWA-8 values above 3 ppb were indicative of peak exposure events, i.e. spills. (Plehiers et al., 2020a and 2020b) This is consistent with a prior report by (Collins et al., 2017) which found a significant link between peak exposure and asthma incidence.

Potential applications:
The construction of an AOP for this endpoint would allow the following: (1) organization of available information to identify remaining uncertainties and prioritize further research, (2) highlighting of differences and similarities between skin and respiratory sensitization pathways, and (3) improvement of existing or identification of novel predictive models that, alone or in an integrated approach, could be used to identify respiratory sensitizers.
Given the available (WoE) outlined above, we propose that the AOP for sensitization of the respiratory tract outlined here allows the identification of gaps in knowledge, research needs, and potential test methods that may be developed further using a larger set of respiratory sensitizers.

References:
APTULA, A. O., PATLEWICZ, G. & ROBERTS, D. W. 2005. Skin sensitization: reaction mechanistic applicability domains for structure-activity relationships. Chem Res Toxicol, 18, 1420-6.
APTULA, A. O. & ROBERTS, D. W. 2006. Mechanistic applicability domains for nonanimal-based prediction of toxicological end points: general principles and application to reactive toxicity. Chem Res Toxicol, 19, 1097-105.
BOVERHOF, D. R., BILLINGTON, R., GOLLAPUDI, B. B., HOTCHKISS, J. A., KRIEGER, S. M., POOLE, A., WIESCINSKI, C. M. & WOOLHISER, M. R. 2008. Respiratory sensitization and allergy: current research approaches and needs. Toxicol Appl Pharmacol, 226, 1-13.
CHIPINDA, I., HETTICK, J. M. & SIEGEL, P. D. 2011. Haptenation: chemical reactivity and protein binding. J Allergy (Cairo), 2011, 839682.
COCHRANE, S. A., ARTS, J. H. E., EHNES, C., HINDLE, S., HOLLNAGEL, H. M., POOLE, A., SUTO, H. & KIMBER, I. 2015. Thresholds in chemical respiratory sensitisation. Toxicology, 333, 179-194.
COLLINS, J. J., ANTEAU, S., CONNER, P. R., CASSIDY, L. D., DONEY, B., WANG, M. L., KURTH, L., CARSON, M., MOLENAAR, D., REDLICH, C. A. & STOREY, E. 2017. Incidence of Occupational Asthma and Exposure to Toluene Diisocyanate in the United States Toluene Diisocyanate Production Industry. Journal of occupational and environmental medicine, 59 Suppl 12, S22-S27.
ENOCH, S. J., ELLISON, C. M., SCHULTZ, T. W. & CRONIN, M. T. 2011. A review of the electrophilic reaction chemistry involved in covalent protein binding relevant to toxicity. Crit Rev Toxicol, 41, 783-802.
ENOCH, S. J., ROBERTS, D. W. & CRONIN, M. T. 2009. Electrophilic reaction chemistry of low molecular weight respiratory sensitizers. Chem Res Toxicol, 22, 1447-53.
ENOCH, S. J., ROBERTS, D. W. & CRONIN, M. T. 2010. Mechanistic category formation for the prediction of respiratory sensitization. Chem Res Toxicol, 23, 1547-55.
HEEDERIK, D., HENNEBERGER, P. K. & REDLICH, C. A. 2012. Primary prevention: exposure reduction, skin exposure and respiratory protection. Eur Respir Rev, 21, 112-24.
HELASKOSKI, E., SUOJALEHTO, H., VIRTANEN, H., AIRAKSINEN, L., KUULIALA, O., AALTO-KORTE, K. & PESONEN, M. 2014. Occupational asthma, rhinitis, and contact urticaria caused by oxidative hair dyes in hairdressers. Ann Allergy Asthma Immunol, 112, 46-52.
HETTICK, J.M., RUWONA, T.B. & SIEGEL, P.D. 2009. Structural elucidation of isocyanate-peptide adducts using tandem mass spectrometry. J Am Soc Mass Spectrom 20, 1567–1575.
HOLDEN, N. J., BEDFORD, P. A., MCCARTHY, N. E., MARKS, N. A., IND, P. W., JOWSEY, I. R., BASKETTER, D. A. & KNIGHT, S. C. 2008. Dendritic cells from control but not atopic donors respond to contact and respiratory sensitizer treatment in vitro with differential cytokine production and altered stimulatory capacity. Clin Exp Allergy, 38, 1148-59.
HOLT, P. G., HAINING, S., NELSON, D. J. & SEDGWICK, J. D. 1994. Origin and steady-state turnover of class II MHC-bearing dendritic cells in the epithelium of the conducting airways. J Immunol, 153, 256-61.
HUANG, S., WISZNIEWSKI, L., CONSTANT, S. & ROGGEN, E. 2013. Potential of in vitro reconstituted 3D human airway epithelia (MucilAir™) to assess respiratory sensitizers. Toxicol In Vitro, 27, 1151-6.
HUR, G. Y., KIM, S. H., PARK, S. M., YE, Y. M., KIM, C. W., JANG, A. S., PARK, C. S., HONG, C. S. & PARK, H. S. 2009. Tissue transglutaminase can be involved in airway inflammation of toluene diisocyanate-induced occupational asthma. J Clin Immunol, 29, 786-94.
KAROL, M. H. & STOLIKER, D. 1999. Immunotoxicology: past, present, and future. Inhal Toxicol, 11, 523-34.
KIMBER, I., BASKETTER, D. A., GERBERICK, G. F., RYAN, C. A. & DEARMAN, R. J. 2011. Chemical allergy: translating biology into hazard characterization. Toxicol Sci, 120 Suppl 1, S238-68.
KIMBER, I. & DEARMAN, R. J. 2002. Chemical respiratory allergy: role of IgE antibody and relevance of route of exposure. Toxicology, 181-182, 311-5.
KIMBER, I., DEARMAN, R. J., BASKETTER, D. A. & BOVERHOF, D. R. 2014. Chemical respiratory allergy: reverse engineering an adverse outcome pathway. Toxicology, 318, 32-9.
LALKO, J. F., KIMBER, I., DEARMAN, R. J., API, A. M. & GERBERICK, G. F. 2013. The selective peptide reactivity of chemical respiratory allergens under competitive and non-competitive conditions. J Immunotoxicol, 10, 292-301.
LALKO, J. F., KIMBER, I., DEARMAN, R. J., GERBERICK, G. F., SARLO, K. & API, A. M. 2011. Chemical reactivity measurements: potential for characterization of respiratory chemical allergens. Toxicol In Vitro, 25, 433-45.
LAMBRECHT, B. N. & HAMMAD, H. 2003. Taking our breath away: dendritic cells in the pathogenesis of asthma. Nature Reviews Immunology, 3, 994-1003.
LAMBRECHT, B. N. & HAMMAD, H. 2009. Biology of Lung Dendritic Cells at the Origin of Asthma. Immunity, 31, 412-424.
LAMBRECHT, B. N. & HAMMAD, H. 2010. The role of dendritic and epithelial cells as master regulators of allergic airway inflammation. Lancet, 376, 835-43.
LANDSTEINER, K. & JACOBS, J. 1935. STUDIES ON THE SENSITIZATION OF ANIMALS WITH SIMPLE CHEMICAL COMPOUNDS. J Exp Med, 61, 643-56.
LANDSTEINER, K. & JACOBS, J. 1936. STUDIES ON THE SENSITIZATION OF ANIMALS WITH SIMPLE CHEMICAL COMPOUNDS. II. J Exp Med, 64, 625-39.
LANGE, R. W., DAY, B. W., LEMUS, R., TYURIN, V. A., KAGAN, V. E. & KAROL, M. H. 1999. Intracellular S-glutathionyl adducts in murine lung and human bronchoepithelial cells after exposure to diisocyanatotoluene. Chem Res Toxicol, 12, 931-6.
LANTZ, R. C., LEMUS, R., LANGE, R. W. & KAROL, M. H. 2001. Rapid reduction of intracellular glutathione in human bronchial epithelial cells exposed to occupational levels of toluene diisocyanate. Toxicol Sci, 60, 348-55.
LAUENSTEIN, L., SWITALLA, S., PRENZLER, F., SEEHASE, S., PFENNIG, O., FÖRSTER, C., FIEGUTH, H., BRAUN, A. & SEWALD, K. 2014. Assessment of immunotoxicity induced by chemicals in human precision-cut lung slices (PCLS). Toxicol In Vitro, 28, 588-99.
MAPP, C. E., BOSCHETTO, P., MAESTRELLI, P. & FABBRI, L. M. 2005. Occupational asthma. Am J Respir Crit Care Med, 172, 280-305.
NATSCH, A., RYAN, C. A., FOERTSCH, L., EMTER, R., JAWORSKA, J., GERBERICK, F. & KERN, P. 2013. A dataset on 145 chemicals tested in alternative assays for skin sensitization undergoing prevalidation. J Appl Toxicol, 33, 1337-52.
NAYAK, A. P., HETTICK, J. M., SIEGEL, P. D., ANDERSON, S. E., LONG, C. M., GREEN, B. J. & BEEZHOLD, D. H. 2014. Toluene diisocyanate (TDI) disposition and co-localization of immune cells in hair follicles. Toxicol Sci, 140, 327-37.
NEWELL, L., POLAK, M. E., PERERA, J., OWEN, C., BOYD, P., PICKARD, C., HOWARTH, P. H., HEALY, E., HOLLOWAY, J. W., FRIEDMANN, P. S. & ARDERN-JONES, M. R. 2013. Sensitization via healthy skin programs Th2 responses in individuals with atopic dermatitis. J Invest Dermatol, 133, 2372-2380.
NORTH, C. M., EZENDAM, J., HOTCHKISS, J. A., MAIER, C., AOYAMA, K., ENOCH, S., GOETZ, A., GRAHAM, C., KIMBER, I., KARJALAINEN, A., PAULUHN, J., ROGGEN, E. L., SELGRADE, M., TARLO, S. M. & CHEN, C. L. 2016. Developing a framework for assessing chemical respiratory sensitization: A workshop report. Regul Toxicol Pharmacol, 80, 295-309.
OUYANG, B., BERNSTEIN, D. I., LUMMUS, Z. L., YING, J., BOULET, L. P., CARTIER, A., GAUTRIN, D. & HO, S. M. 2013. Interferon-γ promoter is hypermethylated in blood DNA from workers with confirmed diisocyanate asthma. Toxicol Sci, 133, 218-24.
OUWEHAND K, SPIEKSTRA SW, WAAJIMAN T, SCHEPER RJ, DE GRUJIL TD, GIBBS S. 2011. Technical advance: Langerhans cells derived from a human cell line in a full-thickness skin equivalent undergo allergen-induced maturation and migration. J Leukoc Biol. 290(5):1027-33.
PLEHIERS, P. M., CHAPPELLE, A. H. & SPENCE, M. W. 2020a. Practical learnings from an epidemiology study on TDI-related occupational asthma: Part I-Cumulative exposure is not a good indicator of risk. Toxicol Ind Health, 36, 876-884.
PLEHIERS, P. M., CHAPPELLE, A. H. & SPENCE, M. W. 2020b. Practical learnings from an epidemiology study on TDI-related occupational asthma: Part II-Exposure without respiratory protection to TWA-8 values indicative of peak events is a good indicator of risk. Toxicol Ind Health, 36, 885-891.
REDLICH, C. A. & HERRICK, C. A. 2008. Lung/skin connections in occupational lung disease. Curr Opin Allergy Clin Immunol, 8, 115-9.
REMY, S., VERSTRAELEN, S., VAN DEN HEUVEL, R., NELISSEN, I., LAMBRECHTS, N., HOOYBERGHS, J. & SCHOETERS, G. 2014. Gene expressions changes in bronchial epithelial cells: markers for respiratory sensitizers and exploration of the NRF2 pathway. Toxicol In Vitro, 28, 209-17.
ROTHE, H., SARLO, K., SCHEFFLER, H. & GOEBEL, C. 2011. The hair dyes PPD and PTD fail to induce a T(H)2 immune response following repeated topical application in BALB/c mice. J Immunotoxicol, 8, 46-55.
SILVA, A., NUNES, C., MARTINS, J., DINIS, T. C., LOPES, C., NEVES, B. & CRUZ, T. 2014. Respiratory sensitizer hexamethylene diisocyanate inhibits SOD 1 and induces ERK-dependent detoxifying and maturation pathways in dendritic-like cells. Free Radic Biol Med, 72, 238-46.
SULLIVAN, K.M., ENOCH, S.J., EZENDAM, J., SEWALD, K., ROGGEN, E.L., COCHRANE, S. 2017. An Adverse Outcome Pathway for Sensitization of the Respiratory Tract by Low-Molecular-Weight Chemicals: Building Evidence to Support the Utility of In Vitro and In Silico Methods in a Regulatory Context. Appl In Vitro Tox, 3:3, 213-226
TARLO, S. M. & MALO, J. L. 2006. An ATS/ERS report: 100 key questions and needs in occupational asthma. Eur Respir J, 27, 607-14.
TEMPLETON, D. 2004. Mechanisms of immunosensitization to metals (IUPAC Technical Report). Pure and Applied Chemistry - PURE APPL CHEM, 76, 1255-1268.
VANDEBRIEL, R., CALLANT CRANSVELD, C., CROMMELIN, D., DIAMANT, Z., GLAZENBURG, B., JOOS, G., KUPER, F., NATSCH, A., NIJKAMP, F., NOTEBORN, H., PIETERS, R., ROBERTS, D., ROGGEN, E., RORIJE, E., SEED, M., SEWALD, K., VAN DEN HEUVEL, R., VAN ENGELEN, J., VERSTRAELEN, S. & VAN LOVEREN, H. 2011. Respiratory sensitization: advances in assessing the risk of respiratory inflammation and irritation. Toxicol In Vitro, 25, 1251-8.
VERSTRAELEN, S., NELISSEN, I., HOOYBERGHS, J., WITTERS, H., SCHOETERS, G., VAN CAUWENBERGE, P. & VAN DEN HEUVEL, R. 2009. Gene profiles of a human alveolar epithelial cell line after in vitro exposure to respiratory (non-)sensitizing chemicals: identification of discriminating genetic markers and pathway analysis. Toxicol Lett, 185, 16-22.
VOCANSON M, HENNINO A, ROZIERES A, POYET G, NICOLAS JF. 2009. Effector and regulatory mechanisms in allergic contact dermatitis. Allergy. 64(12), 1699-714.
WISNEWSKI, A. V., LIU, Q., LIU, J. & REDLICH, C. A. 2008. Human innate immune responses to hexamethylene diisocyanate (HDI) and HDI-albumin conjugates. Clin Exp Allergy, 38, 957-67.
YUCESOY, B., JOHNSON, V. J., LUMMUS, Z. L., KISSLING, G. E., FLUHARTY, K., GAUTRIN, D., MALO, J. L., CARTIER, A., BOULET, L. P., SASTRE, J., QUIRCE, S., GERMOLEC, D. R., TARLO, S. M., CRUZ, M. J., MUNOZ, X., LUSTER, M. I. & BERNSTEIN, D. I. 2012. Genetic variants in antioxidant genes are associated with diisocyanate-induced asthma. Toxicol Sci, 129, 166-73.